RHEA:43520: 2-carboxy-5-(dihydroxymethyl)furan + O2 = 2,5-dicarboxyfuran + H2O2 + H(+)

Left side:
- 2-carboxy-5-(dihydroxymethyl)furan [5-(dihydroxymethyl)-2-furoate]: CHEBI:83388; formula C6H5O5, charge -1; SMILES O=C([O-])c1ccc(C(O)O)o1
- O2 [dioxygen]: CHEBI:15379; formula O2, charge 0; SMILES O=O
Right side:
- 2,5-dicarboxyfuran [furan-2,5-dicarboxylate]: CHEBI:83389; formula C6H2O5, charge -2; SMILES O=C([O-])c1ccc(C(=O)[O-])o1
- H2O2 [hydrogen peroxide]: CHEBI:16240; formula H2O2, charge 0; SMILES OO
- H(+) [hydron]: CHEBI:15378; formula H, charge 1; SMILES [H+]
Reaction SMILES (left to right): O=C([O-])C1=CC=C(C(O)O)O1.O=O>>O=C([O-])C1=CC=C(C(=O)[O-])O1.[H]OO[H].[H+]
Status: approved, chemically balanced.
Cross-references: MetaCyc RXN-13092; KEGG R10857
Comment: RHEA:43520 part of RHEA:32683.

Literature: PMID:24802551, PMID:24271187
